MNXR129591: ceramidase

Reaction: N-octanoylsphinganine + H2O = sphinganine + octanoate
Mass and charge balanced.
Compounds:
- N-octanoylsphinganine (MNXM147208; chebi:82841), C26H53NO3, charge 0, SMILES CCCCCCCCCCCCCCC[C@@H](O)[C@H](CO)NC(=O)CCCCCCC
- H2O (WATER; mnx:WATER), H2O, charge 0, SMILES [H]O[H]
- sphinganine (MNXM733692; chebi:57817), C18H40NO2, charge 1, SMILES CCCCCCCCCCCCCCC[C@@H](O)[C@@H]([NH3+])CO
- octanoate (MNXM750; chebi:25646), C8H15O2, charge -1, SMILES CCCCCCCC(=O)[O-]
EC numbers: 3.5.1.23 (ceramidase)

The same reaction in each source database:
- SABIO-RK 10292: H2O + N-Octanoylsphinganine = Octanoate + Sphinganine
